hsk1
Schizosaccharomyces pombe, Gene Ontology annotations (PomBase)

Regulator gene: SPBC776.12c, Dbf4(Dfp1)-dependent protein kinase Hsk1

Targets (10):
- mcm2 (SPBC4.04c), MCM DNA helicase complex subunit Mcm2: target of protein serine/threonine kinase activity, direct assay, PMID 10409743; target of protein serine/threonine kinase activity, direct assay, PMID 10411894; target of protein serine/threonine kinase activity, experiment, during or as part of mitotic S phase, positive regulation of DNA replication initiation, PMID 11359920; target of protein serine/threonine kinase activity, direct assay, PMID 12604790; target of protein serine/threonine kinase activity, direct assay, PMID 9705352
- hsk1 (SPBC776.12c), Dbf4(Dfp1)-dependent protein kinase Hsk1: target of protein serine/threonine kinase activity, direct assay, PMID 10409743; target of protein serine/threonine kinase activity, direct assay, PMID 10411894; target of protein serine/threonine kinase activity, direct assay, PMID 11359920; target of protein serine/threonine kinase activity, direct assay, PMID 9705352
- dfp1 (SPCC550.13), Hsk1-Dfp1 kinase complex regulatory subunit Dfp1: target of protein serine/threonine kinase activity, direct assay, PMID 10409743; target of protein serine/threonine kinase activity, direct assay, PMID 11359920
- cdc23 (SPBC1347.10), MCM-associated protein Mcm10: target of protein serine/threonine kinase activity, direct assay, PMID 12604790
- orc4 (SPBP23A10.13), origin recognition complex subunit Orc4: target of protein serine/threonine kinase activity, direct assay, PMID 12604790
- swi6 (SPAC664.01c), heterochromatin (HP1) family chromodomain protein Swi6: target of protein serine/threonine kinase activity, direct assay, PMID 14625560
- ams2 (SPCC290.04), GATA-type transcription factor Ams2: target of protein serine/threonine kinase activity, direct assay, PMID 20230746
- rad9 (SPAC664.07c), checkpoint clamp complex protein Rad9: target of protein serine/threonine kinase activity, direct assay, during or as part of cellular response to camptothecin, positive regulation of DNA repair, PMID 21095590
- mrc1 (SPAC694.06c), claspin: target of protein serine/threonine kinase activity, direct assay, during or as part of cellular response to hydroxyurea, PMID 21099360
- hst4 (SPAC1783.04c), histone deacetylase, Sirtuin family, NAD-dependent Hst4: target of protein serine/threonine kinase activity, direct assay, PMID 34608864; target of protein serine/threonine kinase activity, mutant phenotype, PMID 34608864
